endonuclease domain-containing 1 protein
KEGG ortholog K15049
Symbol: ENDOD1

Functional classification
- KEGG Orthology (KO) > Not Included in Pathway or Brite > Unclassified: metabolism > Nucleotide metabolism

Genes in model organisms
- Homo sapiens (human): ENDOD1
- Mus musculus (house mouse): Endod1
- Rattus norvegicus (rat): Endod1
- Danio rerio (zebrafish): si:ch211-165i18.2

Cross-references
- GO: 0004519
